Compound: alpha-Naphthyl-beta-D-glucuronide
KEGG compound C11586
Also called: 1-Naphthyl glucuronide

Properties:
  Formula: C16H16O7
  Exact mass: 320.0896
  Mol weight: 320.29

Cross-references:
  CAS: 27710-10-7
  PubChem: 13751
  ChEBI: 10320
  NIKKAJI: J246.104H
